CAMSAP2 (Homo sapiens): relations recorded in PhosphoSitePlus

CAMSAP2 has its phosphorylation controlled by CHEK1 [PMID 18669648, 19276368, 19651622, 19691289, 20068231, 20071362 and 31 more].